# KNL1
Type: protein
Organism: Homo sapiens
Identifier: Q8NG31
Protein name: Outer kinetochore KNL1 complex subunit KNL1

Targets:
1. KNL1 up-regulates BUB1 by binding. PMID 17981135
2. KNL1 up-regulates BUB1B by binding. PMID 17981135
3. KNL1 is a component of KNL1 complex (complex). PMID 27881301